Organism: Homo sapiens
Source: CollecTRI2
Regulator class: transcription cofactor
Content: signed links from curated resources and from text mining of abstracts (ExTRI2); counts in brackets are statements of an increase or a decrease

Activated targets (3):
- CHGA (chromogranin A): ExTRI2; PMID 18565323
- CDX2 (caudal type homeobox 2): ExTRI2; PMID 27236334
- IVL (involucrin): ExTRI2; PMID 30065583

Repressed targets (1):
- MBP (myelin basic protein): ExTRI2; PMID 7539003

Targets with no sign in the literature, given a positive sign by the database's default rules (5):
- LDB1 (LIM domain binding 1): ExTRI2; PMID 17228057, 27780223
- GLP1R (glucagon like peptide 1 receptor): ExTRI2; PMID 26495868, 37536498, 8089786
- MAFA (MAF bZIP transcription factor A): ExTRI2; PMID 26495868, 8089786, 37536498
- PURA (purine rich element binding protein A): ExTRI2; PMID 10412036, 7606931
- ELF5 (E74 like ETS transcription factor 5): ExTRI2; PMID 27236334

Regulator: SSBP3 (single stranded DNA binding protein 3)
